A tailoring enzyme of natural product biosynthesis.

Cofactors: SAM, FeS
Auxiliary enzymes: WprC (Chaperone protein required for cross-link formation)
Installs a Trp-C5 to Arg-Cγ cross-link at all three WPR motifs of the precursor peptide WprA. Requires the chaperone WprC

Reaction 1: cyclization. C–C bond formation between Trp19-C5 and Arg21-Cγ of the precursor peptide WprA
  CC[C@H](C)[C@H](NC(=O)[C@H](CC(N)=O)NC(=O)[C@H](CO)NC(=O)[C@H](CCCCN)NC(=O)[C@@H](N)CCSC)C(=O)N[C@@H](CC(N)=O)C(=O)N1CCC[C@H]1C(=O)N[C@@H](CCCCN)C(=O)N[C@@H](Cc1ccccc1)C(=O)N[C@H](C(=O)N[C@@H](CO)C(=O)N[C@H](C(=O)N[C@@H](CO)C(=O)N[C@@H](CO)C(=O)N[C@@H](CC(=O)O)C(=O)N[C@@H](CO)C(=O)N[C@@H](CCSC)C(=O)N[C@@H](C)C(=O)N[C@@H](Cc1c[nH]c2ccccc12)C(=O)N1CCC[C@H]1C(=O)N[C@@H](CCCNC(=N)N)C(=O)N[C@@H](Cc1c[nH]cn1)C(=O)N[C@@H](CO)C(=O)N[C@H](C(=O)N1CCC[C@H]1C(=O)N[C@@H](CC(=O)O)C(=O)N[C@@H](Cc1ccccc1)C(=O)N[C@@H](CCCCN)C(=O)N[C@H](C(=O)N[C@@H](CC(C)C)C(=O)N[C@@H](CC(N)=O)C(=O)N[C@H](C(=O)N[C@@H](CC(=O)O)C(=O)N[C@@H](CO)C(=O)N[C@@H](CCSC)C(=O)N[C@@H](C)C(=O)N[C@@H](Cc1c[nH]c2ccccc12)C(=O)N1CCC[C@H]1C(=O)N[C@@H](CCCNC(=N)N)C(=O)N[C@@H](Cc1c[nH]cn1)C(=O)N[C@@H](C)C(=O)N[C@@H](CC(N)=O)C(=O)N1CCC[C@H]1C(=O)N[C@@H](C)C(=O)N[C@@H](CC(C)C)C(=O)N[C@H](C(=O)N[C@@H](CCCCN)C(=O)N[C@H](C(=O)N[C@@H](CC(=O)O)C(=O)N[C@@H](CO)C(=O)N[C@@H](CO)C(=O)N[C@@H](CO)C(=O)N[C@@H](CCSC)C(=O)N[C@@H](C)C(=O)N[C@@H](Cc1c[nH]c2ccccc12)C(=O)N1CCC[C@H]1C(=O)N[C@@H](CCCNC(=N)N)C(=O)N[C@@H](Cc1c[nH]cn1)C(=O)N[C@@H](Cc1ccc(O)cc1)C(=O)N[C@H](C(=O)N1CCC[C@H]1C(=O)N[C@@H](CO)C(=O)N[C@H](C(=O)O)C(C)C)[C@@H](C)CC)C(C)C)[C@@H](C)O)[C@@H](C)O)[C@@H](C)O)C(C)C)[C@@H](C)O)C(C)C => CC[C@H](C)[C@H](NC(=O)[C@H](CC(N)=O)NC(=O)[C@H](CO)NC(=O)[C@H](CCCCN)NC(=O)[C@@H](N)CCSC)C(=O)N[C@@H](CC(N)=O)C(=O)N1CCC[C@H]1C(=O)N[C@@H](CCCCN)C(=O)N[C@@H](Cc1ccccc1)C(=O)N[C@H](C(=O)N[C@@H](CO)C(=O)N[C@H](C(=O)N[C@@H](CO)C(=O)N[C@@H](CO)C(=O)N[C@@H](CC(=O)O)C(=O)N[C@@H](CO)C(=O)N[C@@H](CCSC)C(=O)N[C@@H](C)C(=O)N[C@H]1Cc2c[nH]c3ccc(cc23)C(CNC(=N)N)C[C@@H](C(=O)N[C@@H](Cc2c[nH]cn2)C(=O)N[C@@H](CO)C(=O)N[C@H](C(=O)N2CCC[C@H]2C(=O)N[C@@H](CC(=O)O)C(=O)N[C@@H](Cc2ccccc2)C(=O)N[C@@H](CCCCN)C(=O)N[C@H](C(=O)N[C@@H](CC(C)C)C(=O)N[C@@H](CC(N)=O)C(=O)N[C@H](C(=O)N[C@@H](CC(=O)O)C(=O)N[C@@H](CO)C(=O)N[C@@H](CCSC)C(=O)N[C@@H](C)C(=O)N[C@@H](Cc2c[nH]c3ccccc23)C(=O)N2CCC[C@H]2C(=O)N[C@@H](CCCNC(=N)N)C(=O)N[C@@H](Cc2c[nH]cn2)C(=O)N[C@@H](C)C(=O)N[C@@H](CC(N)=O)C(=O)N2CCC[C@H]2C(=O)N[C@@H](C)C(=O)N[C@@H](CC(C)C)C(=O)N[C@H](C(=O)N[C@@H](CCCCN)C(=O)N[C@H](C(=O)N[C@@H](CC(=O)O)C(=O)N[C@@H](CO)C(=O)N[C@@H](CO)C(=O)N[C@@H](CO)C(=O)N[C@@H](CCSC)C(=O)N[C@@H](C)C(=O)N[C@@H](Cc2c[nH]c3ccccc23)C(=O)N2CCC[C@H]2C(=O)N[C@@H](CCCNC(=N)N)C(=O)N[C@@H](Cc2c[nH]cn2)C(=O)N[C@@H](Cc2ccc(O)cc2)C(=O)N[C@H](C(=O)N2CCC[C@H]2C(=O)N[C@@H](CO)C(=O)N[C@H](C(=O)O)C(C)C)[C@@H](C)CC)C(C)C)[C@@H](C)O)[C@@H](C)O)[C@@H](C)O)C(C)C)NC(=O)[C@@H]2CCCN2C1=O)[C@@H](C)O)C(C)C (unmodified WprA precursor; cross-link localised to the WPR motif by MS/MS, structure solved by NMR on the tryptic fragment) [intermediate]
  reaction SMARTS: [#7:1]-[#6@H:2](-[#6:3](=[#8:4])-[#7:9]-[#6@H:10](-[#6:11](=[#8:12])-[#7:18]-[#6@H:19](-[#6:20](=[#8:21])-[#7:24]-[#6@H:25](-[#6:26](=[#8:27])-[#7:32]-[#6@H:33](-[#6:34](=[#8:35])-[#7:40]-[#6@H:41](-[#6:42](=[#8:43])-[#7:48]1-[#6@H:49](-[#6:50](=[#8:51])-[#7:55]-[#6@H:56](-[#6:57](=[#8:58])-[#7:64]-[#6@H:65](-[#6:66](=[#8:67])-[#7:75]-[#6@H:76](-[#6:77](=[#8:78])-[#7:82]-[#6@H:83](-[#6:84](=[#8:85])-[#7:88]-[#6@H:89](-[#6:90](=[#8:91])-[#7:95]-[#6@H:96](-[#6:97](=[#8:98])-[#7:101]-[#6@H:102](-[#6:103](=[#8:104])-[#7:107]-[#6@H:108](-[#6:109](=[#8:110])-[#7:115]-[#6@H:116](-[#6:117](=[#8:118])-[#7:121]-[#6@H:122](-[#6:123](=[#8:124])-[#7:129]-[#6@H:130](-[#6:131](=[#8:132])-[#7:134]-[#6@H:135](-[#6:136](=[#8:137])-[#7:148]2-[#6@H:149](-[#6:150](=[#8:151])-[#7:155]-[#6@H:156](-[#6:157](=[#8:158])-[#7:166]-[#6@H:167](-[#6:168](=[#8:169])-[#7:176]-[#6@H:177](-[#6:178](=[#8:179])-[#7:182]-[#6@H:183](-[#6:184](=[#8:185])-[#7:189]3-[#6@H:190](-[#6:191](=[#8:192])-[#7:196]-[#6@H:197](-[#6:198](=[#8:199])-[#7:204]-[#6@H:205](-[#6:206](=[#8:207])-[#7:215]-[#6@H:216](-[#6:217](=[#8:218])-[#7:224]-[#6@H:225](-[#6:226](=[#8:227])-[#7:231]-[#6@H:232](-[#6:233](=[#8:234])-[#7:239]-[#6@H:240](-[#6:241](=[#8:242])-[#7:247]-[#6@H:248](-[#6:249](=[#8:250])-[#7:254]-[#6@H:255](-[#6:256](=[#8:257])-[#7:262]-[#6@H:263](-[#6:264](=[#8:265])-[#7:268]-[#6@H:269](-[#6:270](=[#8:271])-[#7:276]-[#6@H:277](-[#6:278](=[#8:279])-[#7:281]-[#6@H:282](-[#6:283](=[#8:284])-[#7:295]4-[#6@H:296](-[#6:297](=[#8:298])-[#7:302]-[#6@H:303](-[#6:304](=[#8:305])-[#7:313]-[#6@H:314](-[#6:315](=[#8:316])-[#7:323]-[#6@H:324](-[#6:325](=[#8:326])-[#7:328]-[#6@H:329](-[#6:330](=[#8:331])-[#7:336]5-[#6@H:337](-[#6:338](=[#8:339])-[#7:343]-[#6@H:344](-[#6:345](=[#8:346])-[#7:348]-[#6@H:349](-[#6:350](=[#8:351])-[#7:356]-[#6@H:357](-[#6:358](=[#8:359])-[#7:363]-[#6@H:364](-[#6:365](=[#8:366])-[#7:372]-[#6@H:373](-[#6:374](=[#8:375])-[#7:379]-[#6@H:380](-[#6:381](=[#8:382])-[#7:387]-[#6@H:388](-[#6:389](=[#8:390])-[#7:393]-[#6@H:394](-[#6:395](=[#8:396])-[#7:399]-[#6@H:400](-[#6:401](=[#8:402])-[#7:405]-[#6@H:406](-[#6:407](=[#8:408])-[#7:413]-[#6@H:414](-[#6:415](=[#8:416])-[#7:418]-[#6@H:419](-[#6:420](=[#8:421])-[#7:432]6-[#6@H:433](-[#6:434](=[#8:435])-[#7:439]-[#6@H:440](-[#6:441](=[#8:442])-[#7:450]-[#6@H:451](-[#6:452](=[#8:453])-[#7:460]-[#6@H:461](-[#6:462](=[#8:463])-[#7:472]-[#6@H:473](-[#6:474](=[#8:475])-[#7:480]7-[#6@H:481](-[#6:482](=[#8:483])-[#7:487]-[#6@H:488](-[#6:489](=[#8:490])-[#7:493]-[#6@H:494](-[#6:495](=[#8:496])-[#8:500])-[#6:497](-[#6:498])-[#6:499])-[#6:491]-[#8:492])-[#6:484]-[#6:485]-[#6:486]-7)-[#6@@H:476](-[#6:477])-[#6:478]-[#6:479])-[#6:464]-[#6:465]7:[#6:466]:[#6:468]:[#6:470](-[#8:471]):[#6:469]:[#6:467]:7)-[#6:454]-[#6:455]7:[#7:456]:[#6:458]:[#7:459]:[#6:457]:7)-[#6:443]-[#6:444]-[#6:445]-[#7:446]-[#6:447](=[#7:448])-[#7:449])-[#6:436]-[#6:437]-[#6:438]-6)-[#6:422]-[#6:423]6:[#6:424]:[#7:426]:[#6:427]7:[#6:425]:6:[#6:428]:[#6:430]:[#6:431]:[#6:429]:7)-[#6:417])-[#6:409]-[#6:410]-[#16:411]-[#6:412])-[#6:403]-[#8:404])-[#6:397]-[#8:398])-[#6:391]-[#8:392])-[#6:383]-[#6:384](=[#8:385])-[#8:386])-[#6:376](-[#6:377])-[#6:378])-[#6:367]-[#6:368]-[#6:369]-[#6:370]-[#7:371])-[#6@H:360](-[#8:361])-[#6:362])-[#6:352]-[#6:353](-[#6:354])-[#6:355])-[#6:347])-[#6:340]-[#6:341]-[#6:342]-5)-[#6:332]-[#6:333](=[#8:334])-[#7:335])-[#6:327])-[#6:317]-[#6:318]5:[#7:319]:[#6:321]:[#7:322]:[#6:320]:5)-[#6:306]-[#6:307]-[#6:308]-[#7:309]-[#6:310](=[#7:311])-[#7:312])-[#6:299]-[#6:300]-[#6:301]-4)-[#6:285]-[#6:286]4:[#6:287]:[#7:289]:[#6:290]5:[#6:288]:4:[#6:291]:[#6:293]:[#6:294]:[#6:292]:5)-[#6:280])-[#6:272]-[#6:273]-[#16:274]-[#6:275])-[#6:266]-[#8:267])-[#6:258]-[#6:259](=[#8:260])-[#8:261])-[#6@H:251](-[#8:252])-[#6:253])-[#6:243]-[#6:244](=[#8:245])-[#7:246])-[#6:235]-[#6:236](-[#6:237])-[#6:238])-[#6@H:228](-[#8:229])-[#6:230])-[#6:219]-[#6:220]-[#6:221]-[#6:222]-[#7:223])-[#6:208]-[#6:209]4:[#6:210]:[#6:212]:[#6:214]:[#6:213]:[#6:211]:4)-[#6:200]-[#6:201](=[#8:202])-[#8:203])-[#6:193]-[#6:194]-[#6:195]-3)-[#6:186](-[#6:187])-[#6:188])-[#6:180]-[#8:181])-[#6:170]-[#6:171]3:[#7:172]:[#6:174]:[#7:175]:[#6:173]:3)-[#6:159]-[#6:160]-[#6:161]-[#7:162]-[#6:163](=[#7:164])-[#7:165])-[#6:152]-[#6:153]-[#6:154]-2)-[#6:138]-[#6:139]2:[#6:140]:[#7:142]:[#6:143]3:[#6:141]:2:[#6:144]:[#6:146]:[#6:147]:[#6:145]:3)-[#6:133])-[#6:125]-[#6:126]-[#16:127]-[#6:128])-[#6:119]-[#8:120])-[#6:111]-[#6:112](=[#8:113])-[#8:114])-[#6:105]-[#8:106])-[#6:99]-[#8:100])-[#6@H:92](-[#8:93])-[#6:94])-[#6:86]-[#8:87])-[#6:79](-[#6:80])-[#6:81])-[#6:68]-[#6:69]2:[#6:70]:[#6:72]:[#6:74]:[#6:73]:[#6:71]:2)-[#6:59]-[#6:60]-[#6:61]-[#6:62]-[#7:63])-[#6:52]-[#6:53]-[#6:54]-1)-[#6:44]-[#6:45](=[#8:46])-[#7:47])-[#6@@H:36](-[#6:37])-[#6:38]-[#6:39])-[#6:28]-[#6:29](=[#8:30])-[#7:31])-[#6:22]-[#8:23])-[#6:13]-[#6:14]-[#6:15]-[#6:16]-[#7:17])-[#6:5]-[#6:6]-[#16:7]-[#6:8]>>[#7:1]-[#6@H:2](-[#6:3](=[#8:4])-[#7:9]-[#6@H:10](-[#6:11](=[#8:12])-[#7:18]-[#6@H:19](-[#6:20](=[#8:21])-[#7:24]-[#6@H:25](-[#6:26](=[#8:27])-[#7:32]-[#6@H:33](-[#6:34](=[#8:35])-[#7:40]-[#6@H:41](-[#6:42](=[#8:43])-[#7:48]1-[#6@H:49](-[#6:50](=[#8:51])-[#7:55]-[#6@H:56](-[#6:57](=[#8:58])-[#7:64]-[#6@H:65](-[#6:66](=[#8:67])-[#7:75]-[#6@H:76](-[#6:77](=[#8:78])-[#7:82]-[#6@H:83](-[#6:84](=[#8:85])-[#7:88]-[#6@H:89](-[#6:90](=[#8:91])-[#7:95]-[#6@H:96](-[#6:97](=[#8:98])-[#7:101]-[#6@H:102](-[#6:103](=[#8:104])-[#7:107]-[#6@H:108](-[#6:109](=[#8:110])-[#7:115]-[#6@H:116](-[#6:117](=[#8:118])-[#7:121]-[#6@H:122](-[#6:123](=[#8:124])-[#7:129]-[#6@H:130](-[#6:131](=[#8:132])-[#7:134]-[#6@@H:135]2-[#6:136](=[#8:137])-[#7:148]3-[#6@H:149](-[#6:150](=[#8:151])-[#7:155]-[#6@H:156](-[#6:157](=[#8:158])-[#7:166]-[#6@H:167](-[#6:168](=[#8:169])-[#7:176]-[#6@H:177](-[#6:178](=[#8:179])-[#7:182]-[#6@H:183](-[#6:184](=[#8:185])-[#7:189]4-[#6@H:190](-[#6:191](=[#8:192])-[#7:196]-[#6@H:197](-[#6:198](=[#8:199])-[#7:204]-[#6@H:205](-[#6:206](=[#8:207])-[#7:215]-[#6@H:216](-[#6:217](=[#8:218])-[#7:224]-[#6@H:225](-[#6:226](=[#8:227])-[#7:231]-[#6@H:232](-[#6:233](=[#8:234])-[#7:239]-[#6@H:240](-[#6:241](=[#8:242])-[#7:247]-[#6@H:248](-[#6:249](=[#8:250])-[#7:254]-[#6@H:255](-[#6:256](=[#8:257])-[#7:262]-[#6@H:263](-[#6:264](=[#8:265])-[#7:268]-[#6@H:269](-[#6:270](=[#8:271])-[#7:276]-[#6@H:277](-[#6:278](=[#8:279])-[#7:281]-[#6@H:282](-[#6:283](=[#8:284])-[#7:295]5-[#6@H:296](-[#6:297](=[#8:298])-[#7:302]-[#6@H:303](-[#6:304](=[#8:305])-[#7:313]-[#6@H:314](-[#6:315](=[#8:316])-[#7:323]-[#6@H:324](-[#6:325](=[#8:326])-[#7:328]-[#6@H:329](-[#6:330](=[#8:331])-[#7:336]6-[#6@H:337](-[#6:338](=[#8:339])-[#7:343]-[#6@H:344](-[#6:345](=[#8:346])-[#7:348]-[#6@H:349](-[#6:350](=[#8:351])-[#7:356]-[#6@H:357](-[#6:358](=[#8:359])-[#7:363]-[#6@H:364](-[#6:365](=[#8:366])-[#7:372]-[#6@H:373](-[#6:374](=[#8:375])-[#7:379]-[#6@H:380](-[#6:381](=[#8:382])-[#7:387]-[#6@H:388](-[#6:389](=[#8:390])-[#7:393]-[#6@H:394](-[#6:395](=[#8:396])-[#7:399]-[#6@H:400](-[#6:401](=[#8:402])-[#7:405]-[#6@H:406](-[#6:407](=[#8:408])-[#7:413]-[#6@H:414](-[#6:415](=[#8:416])-[#7:418]-[#6@H:419](-[#6:420](=[#8:421])-[#7:432]7-[#6@H:433](-[#6:434](=[#8:435])-[#7:439]-[#6@H:440](-[#6:441](=[#8:442])-[#7:450]-[#6@H:451](-[#6:452](=[#8:453])-[#7:460]-[#6@H:461](-[#6:462](=[#8:463])-[#7:472]-[#6@H:473](-[#6:474](=[#8:475])-[#7:480]8-[#6@H:481](-[#6:482](=[#8:483])-[#7:487]-[#6@H:488](-[#6:489](=[#8:490])-[#7:493]-[#6@H:494](-[#6:495](=[#8:496])-[#8:500])-[#6:497](-[#6:498])-[#6:499])-[#6:491]-[#8:492])-[#6:484]-[#6:485]-[#6:486]-8)-[#6@@H:476](-[#6:477])-[#6:478]-[#6:479])-[#6:464]-[#6:465]8:[#6:466]:[#6:468]:[#6:470](-[#8:471]):[#6:469]:[#6:467]:8)-[#6:454]-[#6:455]8:[#7:456]:[#6:458]:[#7:459]:[#6:457]:8)-[#6:443]-[#6:444]-[#6:445]-[#7:446]-[#6:447](=[#7:448])-[#7:449])-[#6:436]-[#6:437]-[#6:438]-7)-[#6:422]-[#6:423]7:[#6:424]:[#7:426]:[#6:427]8:[#6:425]:7:[#6:428]:[#6:430]:[#6:431]:[#6:429]:8)-[#6:417])-[#6:409]-[#6:410]-[#16:411]-[#6:412])-[#6:403]-[#8:404])-[#6:397]-[#8:398])-[#6:391]-[#8:392])-[#6:383]-[#6:384](=[#8:385])-[#8:386])-[#6:376](-[#6:377])-[#6:378])-[#6:367]-[#6:368]-[#6:369]-[#6:370]-[#7:371])-[#6@H:360](-[#8:361])-[#6:362])-[#6:352]-[#6:353](-[#6:354])-[#6:355])-[#6:347])-[#6:340]-[#6:341]-[#6:342]-6)-[#6:332]-[#6:333](=[#8:334])-[#7:335])-[#6:327])-[#6:317]-[#6:318]6:[#7:319]:[#6:321]:[#7:322]:[#6:320]:6)-[#6:306]-[#6:307]-[#6:308]-[#7:309]-[#6:310](=[#7:311])-[#7:312])-[#6:299]-[#6:300]-[#6:301]-5)-[#6:285]-[#6:286]5:[#6:287]:[#7:289]:[#6:290]6:[#6:288]:5:[#6:291]:[#6:293]:[#6:294]:[#6:292]:6)-[#6:280])-[#6:272]-[#6:273]-[#16:274]-[#6:275])-[#6:266]-[#8:267])-[#6:258]-[#6:259](=[#8:260])-[#8:261])-[#6@H:251](-[#8:252])-[#6:253])-[#6:243]-[#6:244](=[#8:245])-[#7:246])-[#6:235]-[#6:236](-[#6:237])-[#6:238])-[#6@H:228](-[#8:229])-[#6:230])-[#6:219]-[#6:220]-[#6:221]-[#6:222]-[#7:223])-[#6:208]-[#6:209]5:[#6:210]:[#6:212]:[#6:214]:[#6:213]:[#6:211]:5)-[#6:200]-[#6:201](=[#8:202])-[#8:203])-[#6:193]-[#6:194]-[#6:195]-4)-[#6:186](-[#6:187])-[#6:188])-[#6:180]-[#8:181])-[#6:170]-[#6:171]4:[#7:172]:[#6:174]:[#7:175]:[#6:173]:4)-[#6:159]-[#6:160](-[#6:161]-[#7:162]-[#6:163](=[#7:164])-[#7:165])-[#6:146]4:[#6:144]:[#6:141]5:[#6:139](:[#6:140]:[#7:142]:[#6:143]:5:[#6:145]:[#6:147]:4)-[#6:138]-2)-[#6:152]-[#6:153]-[#6:154]-3)-[#6:133])-[#6:125]-[#6:126]-[#16:127]-[#6:128])-[#6:119]-[#8:120])-[#6:111]-[#6:112](=[#8:113])-[#8:114])-[#6:105]-[#8:106])-[#6:99]-[#8:100])-[#6@H:92](-[#8:93])-[#6:94])-[#6:86]-[#8:87])-[#6:79](-[#6:80])-[#6:81])-[#6:68]-[#6:69]2:[#6:70]:[#6:72]:[#6:74]:[#6:73]:[#6:71]:2)-[#6:59]-[#6:60]-[#6:61]-[#6:62]-[#7:63])-[#6:52]-[#6:53]-[#6:54]-1)-[#6:44]-[#6:45](=[#8:46])-[#7:47])-[#6@@H:36](-[#6:37])-[#6:38]-[#6:39])-[#6:28]-[#6:29](=[#8:30])-[#7:31])-[#6:22]-[#8:23])-[#6:13]-[#6:14]-[#6:15]-[#6:16]-[#7:17])-[#6:5]-[#6:6]-[#16:7]-[#6:8]
  evidence: Heterologous expression, Site-directed mutagenesis; doi:10.1021/acschembio.4c00693
Reaction 2: cyclization. C–C bond formation between Trp37-C5 and Arg39-Cγ of the precursor peptide WprA
  CC[C@H](C)[C@H](NC(=O)[C@H](CC(N)=O)NC(=O)[C@H](CO)NC(=O)[C@H](CCCCN)NC(=O)[C@@H](N)CCSC)C(=O)N[C@@H](CC(N)=O)C(=O)N1CCC[C@H]1C(=O)N[C@@H](CCCCN)C(=O)N[C@@H](Cc1ccccc1)C(=O)N[C@H](C(=O)N[C@@H](CO)C(=O)N[C@H](C(=O)N[C@@H](CO)C(=O)N[C@@H](CO)C(=O)N[C@@H](CC(=O)O)C(=O)N[C@@H](CO)C(=O)N[C@@H](CCSC)C(=O)N[C@@H](C)C(=O)N[C@H]1Cc2c[nH]c3ccc(cc23)C(CNC(=N)N)C[C@@H](C(=O)N[C@@H](Cc2c[nH]cn2)C(=O)N[C@@H](CO)C(=O)N[C@H](C(=O)N2CCC[C@H]2C(=O)N[C@@H](CC(=O)O)C(=O)N[C@@H](Cc2ccccc2)C(=O)N[C@@H](CCCCN)C(=O)N[C@H](C(=O)N[C@@H](CC(C)C)C(=O)N[C@@H](CC(N)=O)C(=O)N[C@H](C(=O)N[C@@H](CC(=O)O)C(=O)N[C@@H](CO)C(=O)N[C@@H](CCSC)C(=O)N[C@@H](C)C(=O)N[C@@H](Cc2c[nH]c3ccccc23)C(=O)N2CCC[C@H]2C(=O)N[C@@H](CCCNC(=N)N)C(=O)N[C@@H](Cc2c[nH]cn2)C(=O)N[C@@H](C)C(=O)N[C@@H](CC(N)=O)C(=O)N2CCC[C@H]2C(=O)N[C@@H](C)C(=O)N[C@@H](CC(C)C)C(=O)N[C@H](C(=O)N[C@@H](CCCCN)C(=O)N[C@H](C(=O)N[C@@H](CC(=O)O)C(=O)N[C@@H](CO)C(=O)N[C@@H](CO)C(=O)N[C@@H](CO)C(=O)N[C@@H](CCSC)C(=O)N[C@@H](C)C(=O)N[C@@H](Cc2c[nH]c3ccccc23)C(=O)N2CCC[C@H]2C(=O)N[C@@H](CCCNC(=N)N)C(=O)N[C@@H](Cc2c[nH]cn2)C(=O)N[C@@H](Cc2ccc(O)cc2)C(=O)N[C@H](C(=O)N2CCC[C@H]2C(=O)N[C@@H](CO)C(=O)N[C@H](C(=O)O)C(C)C)[C@@H](C)CC)C(C)C)[C@@H](C)O)[C@@H](C)O)[C@@H](C)O)C(C)C)NC(=O)[C@@H]2CCCN2C1=O)[C@@H](C)O)C(C)C => CC[C@H](C)[C@H](NC(=O)[C@H](CC(N)=O)NC(=O)[C@H](CO)NC(=O)[C@H](CCCCN)NC(=O)[C@@H](N)CCSC)C(=O)N[C@@H](CC(N)=O)C(=O)N1CCC[C@H]1C(=O)N[C@@H](CCCCN)C(=O)N[C@@H](Cc1ccccc1)C(=O)N[C@H](C(=O)N[C@@H](CO)C(=O)N[C@H](C(=O)N[C@@H](CO)C(=O)N[C@@H](CO)C(=O)N[C@@H](CC(=O)O)C(=O)N[C@@H](CO)C(=O)N[C@@H](CCSC)C(=O)N[C@@H](C)C(=O)N[C@H]1Cc2c[nH]c3ccc(cc23)C(CNC(=N)N)C[C@@H](C(=O)N[C@@H](Cc2c[nH]cn2)C(=O)N[C@@H](CO)C(=O)N[C@H](C(=O)N2CCC[C@H]2C(=O)N[C@@H](CC(=O)O)C(=O)N[C@@H](Cc2ccccc2)C(=O)N[C@@H](CCCCN)C(=O)N[C@H](C(=O)N[C@@H](CC(C)C)C(=O)N[C@@H](CC(N)=O)C(=O)N[C@H](C(=O)N[C@@H](CC(=O)O)C(=O)N[C@@H](CO)C(=O)N[C@@H](CCSC)C(=O)N[C@@H](C)C(=O)N[C@H]2Cc3c[nH]c4ccc(cc34)C(CNC(=N)N)C[C@@H](C(=O)N[C@@H](Cc3c[nH]cn3)C(=O)N[C@@H](C)C(=O)N[C@@H](CC(N)=O)C(=O)N3CCC[C@H]3C(=O)N[C@@H](C)C(=O)N[C@@H](CC(C)C)C(=O)N[C@H](C(=O)N[C@@H](CCCCN)C(=O)N[C@H](C(=O)N[C@@H](CC(=O)O)C(=O)N[C@@H](CO)C(=O)N[C@@H](CO)C(=O)N[C@@H](CO)C(=O)N[C@@H](CCSC)C(=O)N[C@@H](C)C(=O)N[C@@H](Cc3c[nH]c4ccccc34)C(=O)N3CCC[C@H]3C(=O)N[C@@H](CCCNC(=N)N)C(=O)N[C@@H](Cc3c[nH]cn3)C(=O)N[C@@H](Cc3ccc(O)cc3)C(=O)N[C@H](C(=O)N3CCC[C@H]3C(=O)N[C@@H](CO)C(=O)N[C@H](C(=O)O)C(C)C)[C@@H](C)CC)C(C)C)[C@@H](C)O)NC(=O)[C@@H]3CCCN3C2=O)[C@@H](C)O)[C@@H](C)O)C(C)C)NC(=O)[C@@H]2CCCN2C1=O)[C@@H](C)O)C(C)C (second of three cross-links; the three are installed independently of one another) [intermediate]
  reaction SMARTS: [#7:1]-[#6@H:2](-[#6:3](=[#8:4])-[#7:9]-[#6@H:10](-[#6:11](=[#8:12])-[#7:18]-[#6@H:19](-[#6:20](=[#8:21])-[#7:24]-[#6@H:25](-[#6:26](=[#8:27])-[#7:32]-[#6@H:33](-[#6:34](=[#8:35])-[#7:40]-[#6@H:41](-[#6:42](=[#8:43])-[#7:48]1-[#6@H:49](-[#6:50](=[#8:51])-[#7:55]-[#6@H:56](-[#6:57](=[#8:58])-[#7:64]-[#6@H:65](-[#6:66](=[#8:67])-[#7:75]-[#6@H:76](-[#6:77](=[#8:78])-[#7:82]-[#6@H:83](-[#6:84](=[#8:85])-[#7:88]-[#6@H:89](-[#6:90](=[#8:91])-[#7:95]-[#6@H:96](-[#6:97](=[#8:98])-[#7:101]-[#6@H:102](-[#6:103](=[#8:104])-[#7:107]-[#6@H:108](-[#6:109](=[#8:110])-[#7:115]-[#6@H:116](-[#6:117](=[#8:118])-[#7:121]-[#6@H:122](-[#6:123](=[#8:124])-[#7:129]-[#6@H:130](-[#6:131](=[#8:132])-[#7:134]-[#6@@H:135]2-[#6:136](=[#8:137])-[#7:148]3-[#6@H:149](-[#6:150](=[#8:151])-[#7:155]-[#6@H:156](-[#6:157](=[#8:158])-[#7:166]-[#6@H:167](-[#6:168](=[#8:169])-[#7:176]-[#6@H:177](-[#6:178](=[#8:179])-[#7:182]-[#6@H:183](-[#6:184](=[#8:185])-[#7:189]4-[#6@H:190](-[#6:191](=[#8:192])-[#7:196]-[#6@H:197](-[#6:198](=[#8:199])-[#7:204]-[#6@H:205](-[#6:206](=[#8:207])-[#7:215]-[#6@H:216](-[#6:217](=[#8:218])-[#7:224]-[#6@H:225](-[#6:226](=[#8:227])-[#7:231]-[#6@H:232](-[#6:233](=[#8:234])-[#7:239]-[#6@H:240](-[#6:241](=[#8:242])-[#7:247]-[#6@H:248](-[#6:249](=[#8:250])-[#7:254]-[#6@H:255](-[#6:256](=[#8:257])-[#7:262]-[#6@H:263](-[#6:264](=[#8:265])-[#7:268]-[#6@H:269](-[#6:270](=[#8:271])-[#7:276]-[#6@H:277](-[#6:278](=[#8:279])-[#7:281]-[#6@H:282](-[#6:283](=[#8:284])-[#7:295]5-[#6@H:296](-[#6:297](=[#8:298])-[#7:302]-[#6@H:303](-[#6:304](=[#8:305])-[#7:313]-[#6@H:314](-[#6:315](=[#8:316])-[#7:323]-[#6@H:324](-[#6:325](=[#8:326])-[#7:328]-[#6@H:329](-[#6:330](=[#8:331])-[#7:336]6-[#6@H:337](-[#6:338](=[#8:339])-[#7:343]-[#6@H:344](-[#6:345](=[#8:346])-[#7:348]-[#6@H:349](-[#6:350](=[#8:351])-[#7:356]-[#6@H:357](-[#6:358](=[#8:359])-[#7:363]-[#6@H:364](-[#6:365](=[#8:366])-[#7:372]-[#6@H:373](-[#6:374](=[#8:375])-[#7:379]-[#6@H:380](-[#6:381](=[#8:382])-[#7:387]-[#6@H:388](-[#6:389](=[#8:390])-[#7:393]-[#6@H:394](-[#6:395](=[#8:396])-[#7:399]-[#6@H:400](-[#6:401](=[#8:402])-[#7:405]-[#6@H:406](-[#6:407](=[#8:408])-[#7:413]-[#6@H:414](-[#6:415](=[#8:416])-[#7:418]-[#6@H:419](-[#6:420](=[#8:421])-[#7:432]7-[#6@H:433](-[#6:434](=[#8:435])-[#7:439]-[#6@H:440](-[#6:441](=[#8:442])-[#7:450]-[#6@H:451](-[#6:452](=[#8:453])-[#7:460]-[#6@H:461](-[#6:462](=[#8:463])-[#7:472]-[#6@H:473](-[#6:474](=[#8:475])-[#7:480]8-[#6@H:481](-[#6:482](=[#8:483])-[#7:487]-[#6@H:488](-[#6:489](=[#8:490])-[#7:493]-[#6@H:494](-[#6:495](=[#8:496])-[#8:500])-[#6:497](-[#6:498])-[#6:499])-[#6:491]-[#8:492])-[#6:484]-[#6:485]-[#6:486]-8)-[#6@@H:476](-[#6:477])-[#6:478]-[#6:479])-[#6:464]-[#6:465]8:[#6:466]:[#6:468]:[#6:470](-[#8:471]):[#6:469]:[#6:467]:8)-[#6:454]-[#6:455]8:[#7:456]:[#6:458]:[#7:459]:[#6:457]:8)-[#6:443]-[#6:444]-[#6:445]-[#7:446]-[#6:447](=[#7:448])-[#7:449])-[#6:436]-[#6:437]-[#6:438]-7)-[#6:422]-[#6:423]7:[#6:424]:[#7:426]:[#6:427]8:[#6:425]:7:[#6:428]:[#6:430]:[#6:431]:[#6:429]:8)-[#6:417])-[#6:409]-[#6:410]-[#16:411]-[#6:412])-[#6:403]-[#8:404])-[#6:397]-[#8:398])-[#6:391]-[#8:392])-[#6:383]-[#6:384](=[#8:385])-[#8:386])-[#6:376](-[#6:377])-[#6:378])-[#6:367]-[#6:368]-[#6:369]-[#6:370]-[#7:371])-[#6@H:360](-[#8:361])-[#6:362])-[#6:352]-[#6:353](-[#6:354])-[#6:355])-[#6:347])-[#6:340]-[#6:341]-[#6:342]-6)-[#6:332]-[#6:333](=[#8:334])-[#7:335])-[#6:327])-[#6:317]-[#6:318]6:[#7:319]:[#6:321]:[#7:322]:[#6:320]:6)-[#6:306]-[#6:307]-[#6:308]-[#7:309]-[#6:310](=[#7:311])-[#7:312])-[#6:299]-[#6:300]-[#6:301]-5)-[#6:285]-[#6:286]5:[#6:287]:[#7:289]:[#6:290]6:[#6:288]:5:[#6:291]:[#6:293]:[#6:294]:[#6:292]:6)-[#6:280])-[#6:272]-[#6:273]-[#16:274]-[#6:275])-[#6:266]-[#8:267])-[#6:258]-[#6:259](=[#8:260])-[#8:261])-[#6@H:251](-[#8:252])-[#6:253])-[#6:243]-[#6:244](=[#8:245])-[#7:246])-[#6:235]-[#6:236](-[#6:237])-[#6:238])-[#6@H:228](-[#8:229])-[#6:230])-[#6:219]-[#6:220]-[#6:221]-[#6:222]-[#7:223])-[#6:208]-[#6:209]5:[#6:210]:[#6:212]:[#6:214]:[#6:213]:[#6:211]:5)-[#6:200]-[#6:201](=[#8:202])-[#8:203])-[#6:193]-[#6:194]-[#6:195]-4)-[#6:186](-[#6:187])-[#6:188])-[#6:180]-[#8:181])-[#6:170]-[#6:171]4:[#7:172]:[#6:174]:[#7:175]:[#6:173]:4)-[#6:159]-[#6:160](-[#6:161]-[#7:162]-[#6:163](=[#7:164])-[#7:165])-[#6:146]4:[#6:144]:[#6:141]5:[#6:139](:[#6:140]:[#7:142]:[#6:143]:5:[#6:145]:[#6:147]:4)-[#6:138]-2)-[#6:152]-[#6:153]-[#6:154]-3)-[#6:133])-[#6:125]-[#6:126]-[#16:127]-[#6:128])-[#6:119]-[#8:120])-[#6:111]-[#6:112](=[#8:113])-[#8:114])-[#6:105]-[#8:106])-[#6:99]-[#8:100])-[#6@H:92](-[#8:93])-[#6:94])-[#6:86]-[#8:87])-[#6:79](-[#6:80])-[#6:81])-[#6:68]-[#6:69]2:[#6:70]:[#6:72]:[#6:74]:[#6:73]:[#6:71]:2)-[#6:59]-[#6:60]-[#6:61]-[#6:62]-[#7:63])-[#6:52]-[#6:53]-[#6:54]-1)-[#6:44]-[#6:45](=[#8:46])-[#7:47])-[#6@@H:36](-[#6:37])-[#6:38]-[#6:39])-[#6:28]-[#6:29](=[#8:30])-[#7:31])-[#6:22]-[#8:23])-[#6:13]-[#6:14]-[#6:15]-[#6:16]-[#7:17])-[#6:5]-[#6:6]-[#16:7]-[#6:8]>>[#7:1]-[#6@H:2](-[#6:3](=[#8:4])-[#7:9]-[#6@H:10](-[#6:11](=[#8:12])-[#7:18]-[#6@H:19](-[#6:20](=[#8:21])-[#7:24]-[#6@H:25](-[#6:26](=[#8:27])-[#7:32]-[#6@H:33](-[#6:34](=[#8:35])-[#7:40]-[#6@H:41](-[#6:42](=[#8:43])-[#7:48]1-[#6@H:49](-[#6:50](=[#8:51])-[#7:55]-[#6@H:56](-[#6:57](=[#8:58])-[#7:64]-[#6@H:65](-[#6:66](=[#8:67])-[#7:75]-[#6@H:76](-[#6:77](=[#8:78])-[#7:82]-[#6@H:83](-[#6:84](=[#8:85])-[#7:88]-[#6@H:89](-[#6:90](=[#8:91])-[#7:95]-[#6@H:96](-[#6:97](=[#8:98])-[#7:101]-[#6@H:102](-[#6:103](=[#8:104])-[#7:107]-[#6@H:108](-[#6:109](=[#8:110])-[#7:115]-[#6@H:116](-[#6:117](=[#8:118])-[#7:121]-[#6@H:122](-[#6:123](=[#8:124])-[#7:129]-[#6@H:130](-[#6:131](=[#8:132])-[#7:134]-[#6@@H:135]2-[#6:136](=[#8:137])-[#7:148]3-[#6@H:149](-[#6:150](=[#8:151])-[#7:155]-[#6@H:156](-[#6:157](=[#8:158])-[#7:166]-[#6@H:167](-[#6:168](=[#8:169])-[#7:176]-[#6@H:177](-[#6:178](=[#8:179])-[#7:182]-[#6@H:183](-[#6:184](=[#8:185])-[#7:189]4-[#6@H:190](-[#6:191](=[#8:192])-[#7:196]-[#6@H:197](-[#6:198](=[#8:199])-[#7:204]-[#6@H:205](-[#6:206](=[#8:207])-[#7:215]-[#6@H:216](-[#6:217](=[#8:218])-[#7:224]-[#6@H:225](-[#6:226](=[#8:227])-[#7:231]-[#6@H:232](-[#6:233](=[#8:234])-[#7:239]-[#6@H:240](-[#6:241](=[#8:242])-[#7:247]-[#6@H:248](-[#6:249](=[#8:250])-[#7:254]-[#6@H:255](-[#6:256](=[#8:257])-[#7:262]-[#6@H:263](-[#6:264](=[#8:265])-[#7:268]-[#6@H:269](-[#6:270](=[#8:271])-[#7:276]-[#6@H:277](-[#6:278](=[#8:279])-[#7:281]-[#6@@H:282]5-[#6:283](=[#8:284])-[#7:295]6-[#6@H:296](-[#6:297](=[#8:298])-[#7:302]-[#6@H:303](-[#6:304](=[#8:305])-[#7:313]-[#6@H:314](-[#6:315](=[#8:316])-[#7:323]-[#6@H:324](-[#6:325](=[#8:326])-[#7:328]-[#6@H:329](-[#6:330](=[#8:331])-[#7:336]7-[#6@H:337](-[#6:338](=[#8:339])-[#7:343]-[#6@H:344](-[#6:345](=[#8:346])-[#7:348]-[#6@H:349](-[#6:350](=[#8:351])-[#7:356]-[#6@H:357](-[#6:358](=[#8:359])-[#7:363]-[#6@H:364](-[#6:365](=[#8:366])-[#7:372]-[#6@H:373](-[#6:374](=[#8:375])-[#7:379]-[#6@H:380](-[#6:381](=[#8:382])-[#7:387]-[#6@H:388](-[#6:389](=[#8:390])-[#7:393]-[#6@H:394](-[#6:395](=[#8:396])-[#7:399]-[#6@H:400](-[#6:401](=[#8:402])-[#7:405]-[#6@H:406](-[#6:407](=[#8:408])-[#7:413]-[#6@H:414](-[#6:415](=[#8:416])-[#7:418]-[#6@H:419](-[#6:420](=[#8:421])-[#7:432]8-[#6@H:433](-[#6:434](=[#8:435])-[#7:439]-[#6@H:440](-[#6:441](=[#8:442])-[#7:450]-[#6@H:451](-[#6:452](=[#8:453])-[#7:460]-[#6@H:461](-[#6:462](=[#8:463])-[#7:472]-[#6@H:473](-[#6:474](=[#8:475])-[#7:480]9-[#6@H:481](-[#6:482](=[#8:483])-[#7:487]-[#6@H:488](-[#6:489](=[#8:490])-[#7:493]-[#6@H:494](-[#6:495](=[#8:496])-[#8:500])-[#6:497](-[#6:498])-[#6:499])-[#6:491]-[#8:492])-[#6:484]-[#6:485]-[#6:486]-9)-[#6@@H:476](-[#6:477])-[#6:478]-[#6:479])-[#6:464]-[#6:465]9:[#6:466]:[#6:468]:[#6:470](-[#8:471]):[#6:469]:[#6:467]:9)-[#6:454]-[#6:455]9:[#7:456]:[#6:458]:[#7:459]:[#6:457]:9)-[#6:443]-[#6:444]-[#6:445]-[#7:446]-[#6:447](=[#7:448])-[#7:449])-[#6:436]-[#6:437]-[#6:438]-8)-[#6:422]-[#6:423]8:[#6:424]:[#7:426]:[#6:427]9:[#6:425]:8:[#6:428]:[#6:430]:[#6:431]:[#6:429]:9)-[#6:417])-[#6:409]-[#6:410]-[#16:411]-[#6:412])-[#6:403]-[#8:404])-[#6:397]-[#8:398])-[#6:391]-[#8:392])-[#6:383]-[#6:384](=[#8:385])-[#8:386])-[#6:376](-[#6:377])-[#6:378])-[#6:367]-[#6:368]-[#6:369]-[#6:370]-[#7:371])-[#6@H:360](-[#8:361])-[#6:362])-[#6:352]-[#6:353](-[#6:354])-[#6:355])-[#6:347])-[#6:340]-[#6:341]-[#6:342]-7)-[#6:332]-[#6:333](=[#8:334])-[#7:335])-[#6:327])-[#6:317]-[#6:318]7:[#7:319]:[#6:321]:[#7:322]:[#6:320]:7)-[#6:306]-[#6:307](-[#6:308]-[#7:309]-[#6:310](=[#7:311])-[#7:312])-[#6:293]7:[#6:291]:[#6:288]8:[#6:286](:[#6:287]:[#7:289]:[#6:290]:8:[#6:292]:[#6:294]:7)-[#6:285]-5)-[#6:299]-[#6:300]-[#6:301]-6)-[#6:280])-[#6:272]-[#6:273]-[#16:274]-[#6:275])-[#6:266]-[#8:267])-[#6:258]-[#6:259](=[#8:260])-[#8:261])-[#6@H:251](-[#8:252])-[#6:253])-[#6:243]-[#6:244](=[#8:245])-[#7:246])-[#6:235]-[#6:236](-[#6:237])-[#6:238])-[#6@H:228](-[#8:229])-[#6:230])-[#6:219]-[#6:220]-[#6:221]-[#6:222]-[#7:223])-[#6:208]-[#6:209]5:[#6:210]:[#6:212]:[#6:214]:[#6:213]:[#6:211]:5)-[#6:200]-[#6:201](=[#8:202])-[#8:203])-[#6:193]-[#6:194]-[#6:195]-4)-[#6:186](-[#6:187])-[#6:188])-[#6:180]-[#8:181])-[#6:170]-[#6:171]4:[#7:172]:[#6:174]:[#7:175]:[#6:173]:4)-[#6:159]-[#6:160](-[#6:161]-[#7:162]-[#6:163](=[#7:164])-[#7:165])-[#6:146]4:[#6:144]:[#6:141]5:[#6:139](:[#6:140]:[#7:142]:[#6:143]:5:[#6:145]:[#6:147]:4)-[#6:138]-2)-[#6:152]-[#6:153]-[#6:154]-3)-[#6:133])-[#6:125]-[#6:126]-[#16:127]-[#6:128])-[#6:119]-[#8:120])-[#6:111]-[#6:112](=[#8:113])-[#8:114])-[#6:105]-[#8:106])-[#6:99]-[#8:100])-[#6@H:92](-[#8:93])-[#6:94])-[#6:86]-[#8:87])-[#6:79](-[#6:80])-[#6:81])-[#6:68]-[#6:69]2:[#6:70]:[#6:72]:[#6:74]:[#6:73]:[#6:71]:2)-[#6:59]-[#6:60]-[#6:61]-[#6:62]-[#7:63])-[#6:52]-[#6:53]-[#6:54]-1)-[#6:44]-[#6:45](=[#8:46])-[#7:47])-[#6@@H:36](-[#6:37])-[#6:38]-[#6:39])-[#6:28]-[#6:29](=[#8:30])-[#7:31])-[#6:22]-[#8:23])-[#6:13]-[#6:14]-[#6:15]-[#6:16]-[#7:17])-[#6:5]-[#6:6]-[#16:7]-[#6:8]
  evidence: Heterologous expression, Site-directed mutagenesis; doi:10.1021/acschembio.4c00693

The enzyme is WprB, Radical SAM enzyme (MITE MITE0000555; uniprot UPI0029E82D08). (part 1 of 2)